Proposed biosynthetic pathway for the disorazoles
Isolation, biology and chemistry of the disorazoles: new anti-cancer macrodiolides. Chad D. Hopkins, et al. Nat Prod Rep. ;26(5):585-601. PMC2711774, F2

Candidate Homo sapiens genes, from OCR of the figure and alias matching: ACP3, ACP2, CP, ACY1
